Left side:
- 1-O-hexadecylglycerone 3-phosphate [1-palmitylglycerone 3-phosphate(2−)]: CHEBI:77429; formula C19H37O6P, charge -2; SMILES CCCCCCCCCCCCCCCCOCC(=O)COP(=O)([O-])[O-]
- NADPH [NADPH(4−)]: CHEBI:57783; formula C21H26N7O17P3, charge -4; SMILES NC(=O)C1=CN([C@@H]2O[C@H](COP(=O)([O-])OP(=O)([O-])OC[C@H]3O[C@@H](n4cnc5c(N)ncnc54)[C@H](OP(=O)([O-])[O-])[C@@H]3O)[C@@H](O)[C@H]2O)C=CC1
- H(+) [hydron]: CHEBI:15378; formula H, charge 1; SMILES [H+]
Right side:
- 1-O-hexadecyl-sn-glycero-3-phosphate [1-hexadecyl-sn-glycero-3-phosphate(2−)]: CHEBI:77580; formula C19H39O6P, charge -2; SMILES CCCCCCCCCCCCCCCCOC[C@@H](O)COP(=O)([O-])[O-]
- NADP(+) [NADP(3−)]: CHEBI:58349; formula C21H25N7O17P3, charge -3; SMILES NC(=O)c1ccc[n+]([C@@H]2O[C@H](COP(=O)([O-])OP(=O)([O-])OC[C@H]3O[C@@H](n4cnc5c(N)ncnc54)[C@H](OP(=O)([O-])[O-])[C@@H]3O)[C@@H](O)[C@H]2O)c1
Reaction SMILES (left to right): CCCCCCCCCCCCCCCCOCC(=O)COP(=O)([O-])[O-].NC(=O)C1=CN([C@@H]2O[C@H](COP(=O)([O-])OP(=O)([O-])OC[C@H]3O[C@@H](N4C=NC5=C4N=CN=C5N)[C@H](OP(=O)([O-])[O-])[C@@H]3O)[C@@H](O)[C@H]2O)C=CC1.[H+]>>CCCCCCCCCCCCCCCCOC[C@@H](O)COP(=O)([O-])[O-].NC(=O)C1=CC=C[N+]([C@@H]2O[C@H](COP(=O)([O-])OP(=O)([O-])OC[C@H]3O[C@@H](N4C=NC5=C4N=CN=C5N)[C@H](OP(=O)([O-])[O-])[C@@H]3O)[C@@H](O)[C@H]2O)=C1
Status: approved, chemically balanced.

Literature: PMID:9295290

These participants make up RHEA:40939: 1-O-hexadecylglycerone 3-phosphate + NADPH + H(+) = 1-O-hexadecyl-sn-glycero-3-phosphate + NADP(+)
Gene Ontology function: GO:0000140 acylglycerone-phosphate reductase (NADP+) activity
Specific form of: a 1-O-alkylglycerone 3-phosphate + NADPH + H(+) = a 1-O-alkyl-sn-glycero-3-phosphate + NADP(+) (RHEA:36175)
